Cntn5
Organism: Mus musculus
Protein name: Contactin-5

Ligands in cell-cell communication lists:
1. Aplp1 (Amyloid beta precursor like protein 1): listed by ConnectomeDB2025; inferred from the human pair; PMID 34958801
2. Aplp2 (Amyloid beta precursor like protein 2): listed by ConnectomeDB2025; inferred from the human pair; PMID 34958801
3. App (Amyloid-beta precursor protein): listed by ConnectomeDB2025; PMID 34958801
4. Fstl5 (Follistatin-related protein 5): listed by LIANA mouse consensus
5. Ptprg (Receptor-type tyrosine-protein phosphatase gamma): listed by ConnectomeDB2025; PMID 20133774